Mechanism employed by nanocarriers to engineer DC in cancer immunotherapy
Innovative gene engineering and drug delivery systems for dendritic cells in cancer immunotherapy. Mridula Prakash, et al. J Biomed Sci. 2025;32(NA). PMC12579816, F5

Mechanism employed by nanocarriers to engineer DC in cancer immunotherapy. Nanoparticles enter DC via passive mechanisms and receptor-mediated endocytosis. They enhance DC maturation, migration, and cross-presentation via intracellular calcium and STING pathway activation. Nanoparticles carrying Cas9 or Cas9/gRNA RNP complexes perform genetic engineering in DC to induce antitumor abilities. Figure illustrated with BioRender

Automatic matches of the figure's words to Homo sapiens gene names (unchecked): CD4, CD40, CD80, CD83, NPS, CD86, CDA, IRF3, IRF7
